Left side:
- N(6),N(6)-dimethyladenosine [N6,N6-dimethyladenosine]: CHEBI:28284; formula C12H17N5O4, charge 0; SMILES CN(C)c1ncnc2c1ncn2[C@@H]1O[C@H](CO)[C@@H](O)[C@H]1O
- ATP [ATP(4−)]: CHEBI:30616; formula C10H12N5O13P3, charge -4; SMILES Nc1ncnc2c1ncn2[C@@H]1O[C@H](COP(=O)([O-])OP(=O)([O-])OP(=O)([O-])[O-])[C@@H](O)[C@H]1O
Right side:
- N(6),N(6)-dimethyl-AMP [N6,N6-dimethyl-AMP(2−)]: CHEBI:235457; formula C12H16N5O7P, charge -2; SMILES CN(C)c1ncnc2c1ncn2[C@@H]1O[C@H](COP(=O)([O-])[O-])[C@@H](O)[C@H]1O
- ADP [ADP(3−)]: CHEBI:456216; formula C10H12N5O10P2, charge -3; SMILES Nc1ncnc2c1ncn2[C@@H]1O[C@H](COP(=O)([O-])OP(=O)([O-])[O-])[C@@H](O)[C@H]1O
- H(+) [hydron]: CHEBI:15378; formula H, charge 1; SMILES [H+]
Reaction SMILES (left to right): CN(C)C1=C2N=CN([C@@H]3O[C@H](CO)[C@@H](O)[C@H]3O)C2=NC=N1.NC1=NC=NC2=C1N=CN2[C@@H]1O[C@H](COP(=O)([O-])OP(=O)([O-])OP(=O)([O-])[O-])[C@@H](O)[C@H]1O>>CN(C)C1=NC=NC2=C1N=CN2[C@@H]1O[C@H](COP(=O)([O-])[O-])[C@@H](O)[C@H]1O.NC1=NC=NC2=C1N=CN2[C@@H]1O[C@H](COP(=O)([O-])OP(=O)([O-])[O-])[C@@H](O)[C@H]1O.[H+]
Status: approved, chemically balanced.

Enzymes curated in Swiss-Prot (6 proteins, 5 organisms):
- Arabidopsis thaliana (Mouse-ear cress): ADK2, Adenosine kinase 2 (Q9LZG0; physiological direction left-to-right; experimental; PMID:17272833); ADK1, Adenosine kinase 1 (Q9SF85; physiological direction left-to-right; experimental; PMID:17272833)
- Homo sapiens (Human): ADK, Adenosine kinase (P55263; physiological direction left-to-right; experimental; PMID:40840445)
- Cricetulus griseus (Chinese hamster) (Cricetulus barabensis griseus): ADK, Adenosine kinase (P55262; physiological direction left-to-right; by similarity)
- Mus musculus (Mouse): Adk, Adenosine kinase (P55264; physiological direction left-to-right; by similarity)
- Rattus norvegicus (Rat): Adk, Adenosine kinase (Q64640; physiological direction left-to-right; by similarity)

Literature: PMID:40840445

These participants make up RHEA:86215: N(6),N(6)-dimethyladenosine + ATP = N(6),N(6)-dimethyl-AMP + ADP + H(+)
